GAPDH (Homo sapiens): relations recorded in HumanCyc
These relations were computed from reaction records, so a cited paper may support only one of the underlying steps.

GAPDH catalyses a step that follows the step catalysed by CA1; CA10; CA11; CA13; CA3; CA4; CA5A; CA5B; CA5BP1; CA6; CA7; CA8; CA9; CAT [PMID 10666617, 12872997]; DERA [PMID 183598, 2793178, 3170585, 7144574, 10714828, 18910716 and 2 more]; NNT [PMID 1067423]; NOCT [PMID 31147539]; TKFC [PMID 183598, 2793178, 3170585, 4688871, 7144574, 10714828 and 7 more]; TKT [PMID 183598, 2793178, 3170585, 7144574, 8419340, 9357955 and 3 more]; TKTL1 [PMID 3170585]; TKTL2 [PMID 3170585, 10714828].
GAPDH catalyses a step that precedes the step catalysed by PGM2L1 [PMID 183598, 2793178, 3170585, 7144574, 10714828, 17804405 and 3 more]; TALDO1 [PMID 3170585, 10714828, 11283793].